JAK/STAT3 signaling pathway regulated by circRNAs
Exosomal circular RNAs in tumor microenvironment: An emphasis on signaling pathways and clinical opportunities. Junshu Li, et al. MedComm (2020). 2024 Dec;5(12). PMC11586091, F1

JAK/STAT3 signaling pathway regulated by circRNAs. Circ‐0009092 inhibits tumor progression by regulating the JAK/STAT3 pathway, while circSEPT9, circHIPK3, and circKIF4A activate STAT3 and promote cancer progression

Candidate Homo sapiens genes, from OCR of the figure and alias matching: NLK, CCL2, STAT3, MIR637
